Reaction class: C1b-C1x:O2b+*-*+C1z:C2b-C1y; C1b-C2x:*-*:C1b+C2c-C1x+C2y; C2b-C1y:*-C1y:C1b+C2c-C1x+C1c; C2b-C1y:*-C1y:C1b+C2c-C1x+C1z; C2b-C1y:*-C1y:C1b+C2c-C1x+C1z; C2b-C1y:*-C1y:C1b+C2c-C1x+C2y; C2c-C1c:*-*:C1a+C1b+C2b-C1a+C1b+C1y; C2c-C1z:*-C1x:C1a+C1b+C2b-C1a+C1x+C1y; C2c-C1z:*-O1a:C1a+C1b+C2b-C1a+C1x+C1y
KEGG reaction class RC03271 (atom-type changes at the reaction centre, the different atoms and the matched atoms)

Substrate-product pairs
all-trans-Pentaprenyl diphosphate / Ophiobolin F

Reactions
all-trans-Pentaprenyl diphosphate + H2O <=> Ophiobolin F + Diphosphate (R10762)
